Amphotericin B
Canis lupus familiaris, Comparative Toxicogenomics Database, MeSH D000666

Amphotericin B results in increased expression of:
- MIR103, MIR107, MIR148A, MIR151, MIR152, MIR15A, MIR15B, MIR191, MIR194, MIR203, MIR205, MIR20B, MIR221, MIR23A, MIR23B, MIR26A-1, MIR26B, MIR27A, MIR29B-1, MIR29C, MIR30A, MIR30C-1, MIR30D, MIR31, MIR660, MIR93 (PMID 40036580)

Amphotericin B results in increased expression of protein:
- IL6, PRKACG, TNF (PMID 24105867)
- CLU (PMID 40036580)

Amphotericin B results in decreased secretion of protein:
- REN (PMID 7391978)

Interactions in context:
- N-(2-(4-bromocinnamylamino)ethyl)-5-isoquinolinesulfonamide inhibits the reaction [Amphotericin B results in increased expression of IL6 protein] (PMID 24105867)
- N-(2-(4-bromocinnamylamino)ethyl)-5-isoquinolinesulfonamide inhibits the reaction [Amphotericin B results in increased expression of PRKACG protein] (PMID 24105867)

Effects on cell and tissue processes:
- Amphotericin B results in increased cell death, in Madin Darby Canine Kidney Cells (PMID 24105867)
- Amphotericin B results in increased cellular response to DNA damage stimulus, in Madin Darby Canine Kidney Cells (PMID 24105867)
- N-(2-(4-bromocinnamylamino)ethyl)-5-isoquinolinesulfonamide inhibits the reaction [Amphotericin B results in increased cellular response to DNA damage stimulus], in Madin Darby Canine Kidney Cells (PMID 24105867)
- Amphotericin B results in decreased nitric oxide biosynthetic process, in Madin Darby Canine Kidney Cells (PMID 24105867)
- N-(2-(4-bromocinnamylamino)ethyl)-5-isoquinolinesulfonamide inhibits the reaction [Amphotericin B results in decreased nitric oxide biosynthetic process], in Madin Darby Canine Kidney Cells (PMID 24105867)
